Automatic matches of the figure's words to Homo sapiens gene names (unchecked): MT-CO2, PGD, ILK

Caption: The influence of lipid mediators on the mitochondrial pathway. Large groups of lipid mediators (black) as well as other molecules associated with lipid metabolism and signaling (black) are involved in modulation of apoptosis. They can act as apoptosis activators (red font) or inhibitors (green font). Among activators, most important are products of COX-dependent phospholipid metabolism (mainly prostaglandins derivatives) and products of the non-enzymatic metabolism of phospholipids like 4-HNE or isoprostanes. On the other side, some lipids have a cytoprotective function, like anandamide or HETEs.
Paper: Involvement of Metabolic Lipid Mediators in the Regulation of Apoptosis. Piotr Wójcik, et al. Biomolecules. 2020 Mar;10(3):402. PMC7175142, F3
Pathway figure: Influence of lipid mediators on the mitochondrial pathway
